Organism: Homo sapiens

Regulation collected from pathway and interaction resources:
1. FOXP3 (Forkhead box protein P3) regulates transcription of [this gene product] [HTRIdb; PMID 20554955]

Intercellular roles and location: plasma membrane, receptor

Target: TRAV13-2
Identifier: A0A0B4J235
Protein name: T cell receptor alpha variable 13-2